isoproturon
Magallana gigas, Comparative Toxicogenomics Database, MeSH C028904

Isoproturon results in increased expression of protein:
- PSPH, YWHAZ (PMID 26313537)

Isoproturon results in increased activity of protein:
- CAT (PMID 26313537)

Isoproturon results in decreased activity of protein:
- HK1 (PMID 26313537)

Interactions in context:
- [Atrazine co-treated with Diuron co-treated with isoproturon] results in increased expression of ATPSYNBETA mRNA (PMID 15654877)
- [Atrazine co-treated with Diuron co-treated with isoproturon] results in increased expression of CIATPSYNA mRNA (PMID 15654877)
- [Atrazine co-treated with Diuron co-treated with isoproturon] results in increased expression of COMMD5 mRNA (PMID 15654877)
- [Atrazine co-treated with Diuron co-treated with isoproturon] results in increased expression of EEF2 mRNA (PMID 15654877)
- [Atrazine co-treated with Diuron co-treated with isoproturon] results in increased expression of FMO-2 mRNA (PMID 15245914)
- [Atrazine co-treated with Diuron co-treated with isoproturon] affects the expression of MAOA mRNA (PMID 15245914)
- [Atrazine co-treated with Diuron co-treated with isoproturon] results in decreased expression of RPL13 mRNA (PMID 15654877)
- [Atrazine co-treated with Diuron co-treated with isoproturon] results in increased expression of RPL18A mRNA (PMID 15654877)
- [Atrazine co-treated with Diuron co-treated with isoproturon] results in decreased expression of RPL38 mRNA (PMID 15654877)
- [Atrazine co-treated with Diuron co-treated with isoproturon] results in decreased expression of RPL7 mRNA (PMID 15654877)
- [Atrazine co-treated with Diuron co-treated with isoproturon] results in increased expression of RPS17 mRNA (PMID 15654877)
- [Atrazine co-treated with Diuron co-treated with isoproturon] results in increased expression of RPS18 mRNA (PMID 15654877)
- [Atrazine co-treated with Diuron co-treated with isoproturon] results in increased expression of RPS6 mRNA (PMID 15654877)
- [Atrazine co-treated with Diuron co-treated with isoproturon] results in increased expression of RPS7 mRNA (PMID 15654877)
- [Atrazine co-treated with Diuron co-treated with isoproturon] results in decreased expression of RPS8 mRNA (PMID 15654877)
- [Atrazine co-treated with Diuron co-treated with isoproturon] results in decreased expression of SEC61A1 mRNA (PMID 15654877)
- [Atrazine co-treated with Diuron co-treated with isoproturon] results in decreased expression of TRIM2 mRNA (PMID 15654877)
- [Atrazine co-treated with Diuron co-treated with isoproturon] results in increased expression of TUBA1A mRNA (PMID 15654877)
- [Atrazine co-treated with Diuron co-treated with isoproturon] results in increased expression of TUBB mRNA (PMID 15654877)

Effects on cell and tissue processes:
- isoproturon results in increased pyruvate kinase activity (PMID 26313537)
- isoproturon affects superoxide dismutase activity (PMID 26313537)
